Organism: Homo sapiens

Complexes listed under this subunit:
- [this subunit] x2 [PDB; PDB:7s2s]
- [this subunit], IL15RA [Cellinker]

Subunit: IL2RB